# UDP-2,3-diacylglucosamine hydrolase (gene LPXH, UniProt A1A8J0, HMDBP13743); also called UDP-2,3-diacylglucosamine diphosphatase

Organism: Escherichia coli APEC O1
EC: 3.6.1.54
Specific function: Hydrolyzes the pyrophosphate bond of UDP-2,3-diacylglucosamine to yield 2,3-diacylglucosamine 1-phosphate (lipid X) and UMP by catalyzing the attack of water at the alpha-P atom. Involved in the biosynthesis of lipid A, a phosphorylated glycolipid that anchors the lipopolysaccharide to the outer membrane of the cell.
Domains: Metallophos_2 (PF12850)

## Associated metabolites
Lipopolysaccharide

## Pathways
lipid IV(A) biosynthesis; Lipopolysaccharide biosynthesis (map00540)

## Gene Ontology
Biological process: lipid A biosynthetic process
Cellular component: extrinsic component of plasma membrane; cytoplasm
Molecular function: manganese ion binding; UDP-2,3-diacylglucosamine hydrolase activity

## References
PMID 17293413